Organism: Homo sapiens
Source: DisGeNet, disease

Members (12):
- BCL10, DAZL, FGFR3, HPGDS, KIT, MAD1L1, MMP2, PITX1, PRDM14, RFWD3, STK10, STK11

Category: Testicular Germ Cell Tumor